MNXR191184: Ribulose-bisphosphate carboxylase

Reaction: D-Ribulose 1,5-bisphosphate (MNXM1106710) + CO2 (MNXM13) + H2O (WATER) = 2 (2R)-3-phosphoglycerate (MNXM727604)
Not balanced or not checked.
EC numbers: 4.1.1.39 (ribulose-bisphosphate carboxylase)

The same reaction in each source database:
- BiGG RBPC (Ribulose-bisphosphate carboxylase): 2 3-Phospho-D-glycerate + 2 H+ = CO2 CO2 + H2O H2O + D-Ribulose 1,5-bisphosphate
- BiGG RBPC_1 (Ribulose-bisphosphate carboxylase): 2 H+ + 2 3-Phospho-D-glycerate = CO2 CO2 + H2O H2O + D-Ribulose 1,5-bisphosphate
- BiGG RBPCh (Ribulose-bisphosphate carboxylase): 2 3-Phospho-D-glycerate + 2 H+ = CO2 CO2 + H2O H2O + D-Ribulose 1,5-bisphosphate
